CDP-ribitol ribitolphosphotransferase
EC 2.7.8.14
Class: Transferases > Transferring phosphorus-containing groups > Transferases for other substituted phosphate groups
Systematic name: CDP-ribitol:4-O-di[(2R)-1-glycerophospho]-N-acetyl-beta-D-mannosaminyl-(1->4)-N-acetyl-alpha-D-glucosaminyl-diphospho-ditrans,octacis-undecaprenol ribitolphosphotransferase
Also called: teichoic-acid synthase (ambiguous); polyribitol phosphate synthetase (ambiguous); teichoate synthetase (ambiguous); poly(ribitol phosphate) synthetase (ambiguous); polyribitol phosphate polymerase (ambiguous); teichoate synthase (ambiguous); CDP-ribitol:poly(ribitol phosphate) ribitolphosphotransferase

Reaction
* n CDP-ribitol + 4-O-di[(2R)-1-glycerophospho]-N-acetyl-beta-D-mannosaminyl-(1->4)-N-acetyl-alpha-D-glucosaminyl-diphospho-ditrans,octacis-undecaprenol = n CMP + 4-O-(D-ribitylphospho)n-di[(2R)-1-glycerophospho]-N-acetyl-beta-D-mannosaminyl-(1->4)-N-acetyl-alpha-D-glucosaminyl-diphospho-ditrans,octacis-undecaprenol

Reactions in KEGG
* 4-O-Di[(2R)-1-glycerophospho]-N-acetyl-beta-D-mannosaminyl-(1->4)-N-acetyl-alpha-D-glucosaminyl-diphospho-ditrans,octacis-undecaprenol + n CDP-ribitol <=> 4-O-(D-Ribitylphospho)n-di[(2R)-1-glycerophospho]-N-acetyl-beta-D-mannosaminyl-(1->4)-N-acetyl-alpha-D-glucosaminyl-diphospho-ditrans,octacis-undecaprenol + n CMP (R11621)
* n CDP-ribitol + G13172 <=> n CMP + G13173 (R12869)

Substrates
* CDP-ribitol; 4-O-di[(2R)-1-glycerophospho]-N-acetyl-beta-D-mannosaminyl-(1->4)-N-acetyl-alpha-D-glucosaminyl-diphospho-ditrans,octacis-undecaprenol

Products
* CMP; 4-O-(D-ribitylphospho)n-di[(2R)-1-glycerophospho]-N-acetyl-beta-D-mannosaminyl-(1->4)-N-acetyl-alpha-D-glucosaminyl-diphospho-ditrans,octacis-undecaprenol

Pathways
* Teichoic acid biosynthesis (map00552)

Comment
* Involved in the biosynthesis of poly ribitol phosphate teichoic acids in the cell wall of the bacterium Staphylococcus aureus. This enzyme adds around 40 ribitol units to the linker molecule.

Orthologs
* CDP-ribitol ribitolphosphotransferase / teichoic acid ribitol-phosphate polymerase (tarL, K18704)

History
* EC 2.7.8.14 created 1972 as EC 2.4.1.55, transferred 1982 to EC 2.7.8.14, modified 2017

References
* Ishimoto N and Strominger JL. Polyribitol phosphate synthetase of Staphylococcus aureus. J Biol Chem 241:639-50 (1966) PMID:5908130
* Brown S et al. A revised pathway proposed for Staphylococcus aureus wall teichoic acid biosynthesis based on in vitro reconstitution of the intracellular steps. Chem Biol 15:12-21 (2008) PMID:18215769
* Pereira MP et al. Duplication of teichoic acid biosynthetic genes in Staphylococcus aureus leads to functionally redundant poly(ribitol phosphate) polymerases. J Bacteriol 190:5642-9 (2008) PMID:18556787
* Brown S et al. Staphylococcus aureus and Bacillus subtilis W23 make polyribitol wall teichoic acids using different enzymatic pathways. Chem Biol 17:1101-10 (2010) PMID:21035733
